# RbsR regulon

Organism: Variovorax paradoxus S110
Source: RegPrecise 3
Regulator type: Transcription factor
Regulation mode: repressor
Size: 6 genes in 1 operons
Method: comparative genomics reconstruction; positions are relative to the first gene's start codon

Regulated operons:
- rbsB-rbsA-rbsC-rbsR-rbsK-rbsD. Site: ATTAGCAAACGTTTGCGCAA at -95 (score 6.6). Genes: rbsB (Vapar_4636): Ribose ABC transport system, periplasmic ribose-binding protein RbsB (TC 3.A.1.2.1); rbsA (Vapar_4637): Ribose ABC transport system, ATP-binding protein RbsA (TC 3.A.1.2.1); rbsC (Vapar_4638): Ribose ABC transport system, permease protein RbsC (TC 3.A.1.2.1); rbsR (Vapar_4639): Transcriptional repressor of ribose utilization, LacI family; rbsK (Vapar_4640): Ribokinase (EC 2.7.1.15); rbsD (Vapar_4641): D-ribose pyranase (D-ribose mutarotase) (EC 5.5.1.n1).

Biological process: Ribose utilization
Effector: Ribose
Regulator family: LacI
Regulator locus tag: Vapar_4639
Regulog: RbsR - Comamonadaceae
